Regulation of the zebra finch RLR pathway
Transcriptional response to West Nile virus infection in the zebra finch (Taeniopygia guttata). Daniel J. Newhouse, et al. R Soc Open Sci. 2017 Jun;4(6):170296. PMC5493925, F3

Regulation of the zebra finch RLR pathway. Colour represents log2 fold change between Control and 4 dpi. Asterisks represent statistical significance in DEseq2 analysis after FDR correction (*p < 0.10, **p < 0.05, ***p < 0.01).

Text mining of the figure suggests these Homo sapiens genes: CYLD, IFNE, IRF3, TANK, FADD, TRAF2, 100187907
